Resistin as a regulator of inflammation
Organism: Homo sapiens. WikiPathways WP4481.
Classified as: altered regulatory pathway; disease by infectious agent

Resistin induced intracellular signaling pathways. No receptor for resistin has yet been identified. Resistin induces NF-kB activity. Resistin increases the cytosolic Ca concentration via both PLC activation, leading to the release of Ca from intracellular pools, such as the endoplasmic reticulum, and Ca influx from the extracellular environment. Activation of the abovementioned signaling pathways via resistin suggests that it has proinflammatory potential.

Steps of the pathway (the order is not curated; it follows the arrows of the diagram):
1. ERK1 (MAPK3):ERK2 (MAPK1) complex -> DNA [nucleus]
2. DNA [nucleus] -> (IL6, IL8 (CXCL8), TNF, IL12B, IL12A)
3. p38 (MAPK14) -> DNA [nucleus]
4. IkKA (CHUK):IkKB (IKBKB):IkKG (IKBKG) complex -> IkBA (NFKBIA):RELA:NFKB1 complex
5. IkBA (NFKBIA):RELA:NFKB1 complex -> NFKB1:RELA complex
6. IkBA (NFKBIA):RELA:NFKB1 complex -> IkBA (NFKBIA)
7. NFKB1:RELA complex -> NFKB1:RELA complex
8. PI3KA (PIK3CA):PI3KB (PIK3CB):PI3KD (PIK3CD):PI3KG (PIK3CG) complex -> AKT1:AKT2:AKT3 complex
9. AKT1:AKT2:AKT3 complex -> DNA [nucleus]
10. ITP3R (ITPR1) [endoplasmic reticulum] -> Ca2+

Also drawn, without a connecting line: IL12A; IL6; IL12B; IL8 (CXCL8); TNF

Gene products (33): MAPK3, MAPK1, PIK3CA, PIK3CB, PIK3CD, PIK3CG, AKT1, AKT2, AKT3, NFKB1, NFKBIA, PLCB1, PLCB2, PLCB3, PLCB4, PLCG1, PLCG2, PLCD1, PLCD4, PLCD3, PLCE1, IL6, CXCL8, TNF, IL12B, IL12A, CHUK, IKBKB, IKBKG, RELA, ITPR1, MAPK14, RETN

Diagram labels: Ca2+; Calcium channel; Unknown receptor; Cytosol; MAPK Cascade; IP3; Nucleus; Endoplasmic reticulum
References:
- Filková M et al. (2009) The role of resistin as a regulator of inflammation: Implications for various human pathologies. Clin Immunol. PMID 19740705
- Gilmore TD (2006) Introduction to NF-kappaB: players, pathways, perspectives. Oncogene. PMID 17072321